tRNA-pseudouridine-54 (cpd28580) in ModelSEED biochemistry

formula C9H10N2O12P2R2, charge -2; SMILES *OP(=O)([O-])OC[C@H]1O[C@@H](c2c[nH]c(=O)[nH]c2=O)[C@H](O)[C@@H]1OP(=O)([O-])O*

Synonyms: a pseudouridine54 in tRNA; a tRNA containing pseudouridine at position 54; a tRNA pseudouridine54

MetaCyc tRNA-pseudouridine-54

Formed in:
- tRNA-with-uridine-54 <=> tRNA-pseudouridine-54 (rxn22953, EC 5.4.99.-)
Consumed in:
- S-Adenosyl-L-methionine + tRNA-pseudouridine-54 <=> S-Adenosyl-homocysteine + H+ + tRNA-N1-methylpseudouridine-54 (rxn23585, EC 2.1.1.-, 2.1.1.257)